Organism: Homo sapiens

Ligands in cell-cell communication lists:
- AVP (Vasopressin-neurophysin 2-copeptin): listed by NicheNet v1; predicted
- EGF (Pro-epidermal growth factor): listed by NicheNet v1; predicted
- THBS1 (Thrombospondin-1): listed by ConnectomeDB2025; inferred from the human pair; PMID 9478926
- WISP3: listed by NicheNet v1; predicted
- WNT5A (Protein Wnt-5a): listed by NicheNet v1; predicted

Receptor: SCARB2
Protein name: Lysosome membrane protein 2